Characterised fungal biosynthetic genes: FR901379 (FunBGCs)

Organism: Coleophoma empetri

Genes, in cluster order
- mcfD (WOZ30804.1): aconitase McfD

References: PMID 36879280